The article
Nociceptive sensory neuron-derived NGF orchestrates a fibrotic mesenchymal stromal cell neurogenic niche to drive tendon pathological fibrosis. Yanhao Li, et al. Nat Commun. 2026;17(NA). PMC12816624, F9

A Nociceptive sensory nerves infiltrate the peripheral trauma area, mediating the biased repair response due to the formation of fibrotic mesenchymal stromal cells (MSCs) neurogenic niche. Mechanistically, nociceptive sensory neuron-derived nerve growth factor (NGF) activates the TrkA receptors in MSCs and triggers the Hif1α-Twist1 pathway, driving the differentiation of MSCs into myofibroblasts to mediate fibrosis. And TPX-0005 exerts therapeutic effects by inhibiting TrkA to reverse fibrosis (A(hand, DRG, nerve, microenvirenment) created in Adobe. Author, Yanhao Li. (2025). Contact the author for publication if needed; A(tendon, fibrosis tissue and other cells) created in BioRender. Author, li, y. (2025))ve sensory nerves infiltrate the peripheral trauma area, mediating the biased repair response due to the formation of fibrotic mesenchymal stromal cells (MSCs) neurogenic niche. Nociceptive sensory neuron-derived nerve growth factor activates the TrkA receptors in MSCs and triggers the Hif1α-Twist1 pathway, driving the differentiation of MSCs into myofibroblasts to mediate fibrosis. TPX-0005 exerts therapeutic effects by inhibiting TrkA to reverse fibrosis.https://BioRender.com/0hlz1hf)

Text mining of the figure suggests these Homo sapiens genes: NGF, MSC, TWIST1
